HOXB8 (Homo sapiens): relations recorded in Comparative Toxicogenomics Database

HOXB8 is affected by N(alpha)-methyl-L-tryptophan [PMID 31054353]; aflatoxin B1 [PMID 27153756]; all-trans-retinoic acid [PMID 9006080, 9334271, 16319892, 17138961, 21934132]; amosite asbestos [PMID 29626692]; arsenite(3-) [PMID 23974009]; benzo[a]pyrene [PMID 27901495, 32234424]; crocidolite asbestos [PMID 29626692]; cytarabine [PMID 21198554]; hydroquinone O-beta-D-glucopyranoside [PMID 17103032]; iron dichloride [PMID 35984750]; methotrexate [PMID 24449571]; triclosan [PMID 30510588]; tunicamycin [PMID 29453283]; valproic acid [PMID 25979313].